Trimedoxime
organism not stated, Comparative Toxicogenomics Database, MeSH D014289

Interactions in context:
- Trimedoxime promotes the reaction [ALB protein binds to Dichlorvos] (PMID 7115940)
